MNXR175682: L-methionine:2-oxo-acid aminotransferase

Reaction: a proteinogenic amino acid + 4-methylsulfanyl-2-oxobutanoate = 2-Oxo-carboxylates + L-methionine
Not balanced or not checked.
Compounds:
- a proteinogenic amino acid (MNXM1075; metacycM:Amino-Acids-20), C2H4NO2*, charge 0, SMILES [*][C@H]([NH3+])C(=O)[O-]
- 4-methylsulfanyl-2-oxobutanoate (MNXM276; chebi:16723), C5H7O3S, charge -1, SMILES CSCCC(=O)C(=O)[O-]
- 2-Oxo-carboxylates (MNXM481104; seedM:cpd21904), C2O3*, charge -1, SMILES [*]C(=O)C(=O)[O-]
- L-methionine (MNXM738804; chebi:57844), C5H11NO2S, charge 0, SMILES CSCC[C@H]([NH3+])C(=O)[O-]
EC numbers: 2.6.1.88 (methionine transaminase)

The same reaction in each source database:
- ModelSEED rxn20668 (L-methionine:2-oxo-acid aminotransferase; R15-RXN.c; methionine transaminase; methionine-oxo-acid transaminase): L-Methionine + 2-Oxo-carboxylates = 4-methylthio 2-oxobutyrate + Amino-Acids-20
